Relations of Homo sapiens ABI1 in Comparative Toxicogenomics Database, through Pathway Commons
Gene-to-gene relations here were derived automatically, often by joining two papers through a shared chemical. They need not mean that one gene acts on the other.

ABI1 has its expression controlled by PIK3CA [PMID 20453058].
ABI1 is affected by 2,2',4,4'-Tetrabromodiphenyl ether [PMID 31675489]; 2,4,6-tribromophenol [PMID 31675489]; FR900359 [PMID 37730182]; N(alpha)-methyl-L-tryptophan [PMID 31054353]; Resveratrol [PMID 23557933]; acrolein [PMID 32699268]; aflatoxin B1 [PMID 30157460]; alpha-pinene [PMID 32699268]; benzo[a]pyrene [PMID 27901495, 32717239]; benzo[a]pyrene diol epoxide I [PMID 19150397]; benzo[e]pyrene [PMID 30157460]; bisphenol A [PMID 31601247]; bortezomib [PMID 20977926]; cadmium atom [PMID 35301059]; caffeine [PMID 35688186]; cobalt dichloride [PMID 19376846]; copper(II) sulfate [PMID 19549813]; coumarin [PMID 35688186]; coumestrol [PMID 19167446]; doxorubicin [PMID 29803840]; gallic acid [PMID 34408198]; genistein [PMID 15256057]; ivermectin [PMID 32959892]; methapyrilene [PMID 30157460]; ozone [PMID 32699268, 35430440].
ABI1 is affected by phenobarbital [PMID 19159669, 23091169]; sodium arsenite [PMID 29319823]; urethane [PMID 28818685]; valproic acid [PMID 25979313]; volatile organic compound [PMID 32699268].